An enzyme class
Reactions measured:
- Phosphate + Oxaloacetate <-> Phosphoenolpyruvate + H2O + CO2

EC 4.1.1.31, phosphoenolpyruvate carboxylase (SABIO-RK enzyme)
Other names: PEPC; phosphate:oxaloacetate carboxy-lyase (adding phosphate, phosphoenolpyruvate-forming); phosphopyruvate (phosphate) carboxylase; PEP carboxylase; phosphoenolpyruvic carboxylase; PEPCase; phosphate:oxaloacetate carboxy-lyase (phosphorylating)
Class: Lyases > Carbon-carbon lyases > carboxy-lyases